4-Quinolones
Homo sapiens, Comparative Toxicogenomics Database, MeSH D042462

Interactions in context:
- 4-Quinolones analog inhibits the reaction [Glucose deficiency results in increased expression of ATF4 protein] (PMID 31022492)
- salubrinal inhibits the reaction [4-Quinolones analog inhibits the reaction [Glucose deficiency results in increased expression of ATF4 protein]] (PMID 31022492)
- 4-Quinolones analog inhibits the reaction [Glucose deficiency results in increased expression of ATF6 protein] (PMID 31022492)
- ATF6 protein modified form promotes the reaction [4-Quinolones analog inhibits the reaction [Glucose deficiency results in increased expression of HSPA5 protein]] (PMID 31022492)
- 4-Quinolones analog inhibits the reaction [Glucose deficiency results in increased phosphorylation of EIF2AK3 protein] (PMID 31022492)
- 4-Quinolones analog inhibits the reaction [Glucose deficiency results in increased phosphorylation of EIF2S1 protein] (PMID 31022492)
- salubrinal inhibits the reaction [4-Quinolones analog inhibits the reaction [Glucose deficiency results in increased phosphorylation of EIF2S1 protein]] (PMID 31022492)
- 4-Quinolones analog inhibits the reaction [Glucose deficiency results in increased phosphorylation of ERN1 protein] (PMID 31022492)
- 4-Quinolones analog inhibits the reaction [Deoxyglucose results in increased expression of HSP90B1 protein] (PMID 31022492)
- 4-Quinolones analog inhibits the reaction [Deoxyglucose results in increased expression of HSPA5 mRNA] (PMID 31022492)
- 4-Quinolones analog inhibits the reaction [Deoxyglucose results in increased expression of HSPA5 protein] (PMID 31022492)
- 4-Quinolones analog inhibits the reaction [Glucose deficiency results in increased expression of HSPA5 mRNA] (PMID 31022492)
- 4-Quinolones analog inhibits the reaction [Glucose deficiency results in increased expression of HSPA5 protein] (PMID 31022492)
- salubrinal inhibits the reaction [4-Quinolones analog inhibits the reaction [Glucose deficiency results in increased expression of HSPA5 protein]] (PMID 31022492)
- XBP1 mRNA alternative form promotes the reaction [4-Quinolones analog inhibits the reaction [Glucose deficiency results in increased expression of HSPA5 protein]] (PMID 31022492)
- 4-Quinolones analog inhibits the reaction [Glucose deficiency results in increased splicing of XBP1 mRNA] (PMID 31022492)

Effects on cell and tissue processes:
- [4-Quinolones analog co-treated with Deoxyglucose] results in increased ATP metabolic process, in Mammary Glands, Human, Cell Line, Tumor (PMID 31022492)
- [[4-Quinolones analog co-treated with Deoxyglucose] results in increased ATP metabolic process] which results in decreased abundance of Adenosine Triphosphate, in Mammary Glands, Human, Cell Line, Tumor (PMID 31022492)
- [4-Quinolones analog co-treated with Glucose deficiency] results in increased ATP metabolic process, in Mammary Glands, Human, Cell Line, Tumor (PMID 31022492)
- [[4-Quinolones analog co-treated with Glucose deficiency] results in increased ATP metabolic process] which results in decreased abundance of Adenosine Triphosphate, in Mammary Glands, Human, Cell Line, Tumor (PMID 31022492)
- [4-Quinolones analog co-treated with Deoxyglucose] results in increased negative regulation of cell population proliferation, in Mammary Glands, Human, Cell Line, Tumor (PMID 31022492)
- [4-Quinolones analog co-treated with Glucose deficiency] results in increased negative regulation of cell population proliferation, in Mammary Glands, Human, Cell Line, Tumor (PMID 31022492)
- ATF6 protein modified form promotes the reaction [[4-Quinolones analog co-treated with Glucose deficiency] results in increased negative regulation of cell population proliferation], in Mammary Glands, Human, Cell Line, Tumor (PMID 31022492)
- HSPA5 protein promotes the reaction [[4-Quinolones analog co-treated with Glucose deficiency] results in increased negative regulation of cell population proliferation], in Mammary Glands, Human, Cell Line, Tumor (PMID 31022492)
- salubrinal inhibits the reaction [[4-Quinolones analog co-treated with Glucose deficiency] results in increased negative regulation of cell population proliferation], in MCF-7 Cells (PMID 31022492)
- XBP1 mRNA alternative form promotes the reaction [[4-Quinolones analog co-treated with Glucose deficiency] results in increased negative regulation of cell population proliferation], in Mammary Glands, Human, Cell Line, Tumor (PMID 31022492)
